Drug group: BCR-ABL inhibitor
KEGG drug group DG03161

[Class]
* Antineoplastic
* DG01918  Tyrosine kinase inhibitor

[Members]
* Imatinib
* D08066  Imatinib (INN)
* D01441  Imatinib mesylate (USAN); Imatinib mesilate (JAN)  <JP/US>
* Dasatinib
* D03658  Dasatinib (JAN/INN)  <JP>
* D06414  Dasatinib (USAN); Dasatinib hydrate (JAN)  <JP/US>
* D12609  Dasatinib laurylsulfate (USAN)
* Nilotinib
* D08953  Nilotinib (USAN/INN)  <US>
* D06413  Nilotinib hydrochloride hydrate (JAN)  <JP/US>
* D12444  Nilotinib hydrochloride dihydrate (JAN)  <JP/US>
* D12854  Nilotinib laurylsulfate (USAN)
* D13008  Nilotinib D-tartrate (USAN)  <US>
* D13308  Nilotinib butanedisulfonate (USAN)
* Bosutinib
* D03252  Bosutinib (USAN)  <US>
* D09728  Bosutinib hydrate (JAN)  <JP/US>
* Ponatinib
* D09950  Ponatinib (USAN/INN)
* D09951  Ponatinib hydrochloride (JAN/USAN)  <JP/US>
* Asciminib
* D11403  Asciminib (USAN/INN)
* D11404  Asciminib hydrochloride (JAN/USAN)  <JP/US>
* D11786  Vodobatinib (USAN)

[Comment]
* ATC code: L01EA
